pantoate---beta-alanine ligase (ADP-forming)
EC 6.3.2.44
Class: Ligases > Forming carbon-nitrogen bonds > Acid-D-amino-acid ligases (peptide synthases)
Systematic name: (R)-pantoate:beta-alanine ligase (ADP-forming)
Also called: pantothenate synthetase (ambiguous); pantoate---beta-alanine ligase (ambiguous)

## Reaction
- ATP + (R)-pantoate + beta-alanine = ADP + phosphate + (R)-pantothenate

## Reactions in KEGG
- ATP + (R)-Pantoate + beta-Alanine <=> ADP + Orthophosphate + Pantothenate (R10821)

## Substrates
- ATP; (R)-pantoate; beta-alanine

## Products
- ADP; phosphate; (R)-pantothenate

## Comment
- The enzyme, characterized from the archaeon Methanosarcina mazei, is involved in the biosynthesis of pantothenate. It is different from EC 6.3.2.1, the AMP-forming pantoate-beta-alanine ligase found in bacteria and eukaryota.

## History
- EC 6.3.2.44 created 2014

## References
- Ronconi S et al. A novel isoform of pantothenate synthetase in the Archaea. FEBS J 275:2754-64 (2008) PMID:18422645
